Organism: Coxiella burnetii (strain Dugway 5J108-111)

Sub-pathway: 7,8-dihydroneopterin triphosphate from GTP
Step 1 of 1: GTP cyclohydrolase 1, gene folE (CBUD_0863), UniProt A9KFF3, EC 3.5.4.16
  GTP + H2O = 7,8-dihydroneopterin 3'-triphosphate + formate + H(+) [RHEA:17473]
  Evidence for the pathway: by sequence model

Pathway: 7,8-dihydroneopterin triphosphate biosynthesis (cofactor biosynthesis) in Coxiella burnetii (strain Dugway 5J108-111).
